MNXR191199: spectinomycin 3"-adenylyltransferase

Reaction: spectinomycin + ATP = 9-O-adenylylspectinomycin + diphosphate
Mass and charge balanced.
Compounds:
- spectinomycin (MNXM1105067; chebi:146260), C14H25N2O7, charge 1, SMILES CN[C@H]1[C@@H](O)[C@@H]([NH2+]C)[C@H](O)[C@H]2O[C@@H]3O[C@H](C)CC(=O)[C@]3(O)O[C@H]12
- ATP (MNXM3; chebi:30616), C10H12N5O13P3, charge -4, SMILES NC1=NC=NC2=C1N=CN2[C@@H]1O[C@H](COP(=O)([O-])OP(=O)([O-])OP(=O)([O-])[O-])[C@@H](O)[C@H]1O
- 9-O-adenylylspectinomycin (MNXM1105069; chebi:146261), C24H36N7O13P, charge 0, SMILES CN[C@H]1[C@@H](O)[C@@H]([NH2+]C)[C@H](OP(=O)([O-])OC[C@H]2O[C@@H](N3C=NC4=C3N=CN=C4N)[C@H](O)[C@@H]2O)[C@H]2O[C@@H]3O[C@H](C)CC(=O)[C@]3(O)O[C@H]12
- diphosphate (MNXM11; chebi:33019), HO7P2, charge -3, SMILES [H]OP(=O)([O-])OP(=O)([O-])[O-]

The same reaction in each source database:
- Rhea 63228: spectinomycin + ATP = 9-O-adenylylspectinomycin + diphosphate
- ModelSEED rxn10886 (spectinomycin 3"-adenylyltransferase; Spt3AdT): ATP + Spectinomycin = PPi + 3''-Adenylylspectinomycin
